shearone I biosynthetic gene cluster (FunBGCs FBGC00554)

Organism: Penicillium shearii IFM 42152
Core enzymes: NR-PKS, TC (Pyr4), PT (UbiA), PPPS

Genes, in cluster order
- esdpI (BCP96878.1): cytochrome P450 monooxygenase EsdpI
- esdpH (BCP96879.1): cytochrome P450 monooxygenase EsdpH
- esdpJ (BCP96880.1): 2OG-Fe(II)-dependent dioxygenase EsdpJ
- esdpE (BCP96881.1): FAD-dependent monooxygenase EsdpE
- esdpD (BCP96882.1): geranylgeranyl pyrophosphate synthase EsdpD
- esdpA (BCP96883.1): polyketide synthase EsdpA
- esdpG (BCP96884.1): cytochrome P450 monooxygenase EsdpG
- esdpC (BCP96885.1): UbiA-like prenyltransferase EsdpC
- esdpB (BCP96886.1): terpene cyclase EsdpB
- esdpF (BCP96887.1): short-chain dehydrogenase/reductase EsdpF

References: PMID 35057611, doi:10.1021/acs.jnatprod.1c00973